BRR2 (SGD:S000000974)
Organism: Saccharomyces cerevisiae S288C
Type: Gene Ontology causal activity model

Annotated activities:
- BRR2 has RNA helicase activity [mutant phenotype: PMID 8649518]
- BRR2 acts in spliceosome conformational change to release U4 (or U4atac) and U1 (or U11) [mutant phenotype: PMID 9705931]
Other statements:
- BRR2 (located in nucleus) [high throughput direct assay: PMID 22842922]
- BRR2 (part of U4/U6 x U5 tri-snRNP complex) [direct assay: PMID 10449419]
- BRR2 (part of U5 snRNP) [direct assay: PMID 11720284]